Russell-Silver syndrome
KEGG disease H00711
Also called: Silver-Russell syndrome
Category: Congenital malformation

Russell-Silver syndrome, also known as Silver-Russell syndrome (SRS), is an imprinting disorder characterized by intrauterine and postnatal growth retardation, relative macrocephaly, a typical triangular face, asymmetry and further less characteristic features. About 50% of the patients carry (epi)genetic alterations involving chromosomes 7 or 11. SRS1 is caused by epigenetic changes of DNA hypomethylation at the telomeric imprinting control region (ICR1) on chromosome 11p15, involving the H19 and IGF2 genes. SRS2 is caused by maternal uniparental disomy of chromosome 7. The high proportion of patients with unidentified molecular etiology suggests the involvement of other genes.

Genes
  (SRS3) IGF2 (insulin like growth factor 2)
  (SRS4) PLAG1 (PLAG1 zinc finger)
  (SRS5) HMGA2 (high mobility group AT-hook 2)

Classification
  Human diseases in ICD-11 classification > 20 Developmental anomalies > Multiple developmental anomalies or syndromes > LD2F  Syndromes with multiple structural anomalies, without predominant body system involvement

Cross-references
  ICD-11: LD2F.1Y
  MeSH: D056730
  OMIM: 180860 618905 616489 618907 618908

References
  Eggermann T. Silver-Russell and Beckwith-Wiedemann syndromes: opposite (epi)mutations in 11p15 result in opposite clinical pictures. Horm Res 71 Suppl 2:30-5 (2009) doi:10.1159/000192433
  Eggermann T et al. Silver-Russell syndrome: genetic basis and molecular genetic testing. Orphanet J Rare Dis 5:19 (2010) doi:10.1186/1750-1172-5-19
  Eggermann T. Russell-Silver syndrome. Am J Med Genet C Semin Med Genet 154C:355-64 (2010) doi:10.1002/ajmg.c.30274
  Nativio R et al. Disruption of genomic neighbourhood at the imprinted IGF2-H19 locus in Beckwith-Wiedemann syndrome and Silver-Russell syndrome. Hum Mol Genet 20:1363-74 (2011) PMID:21282187 [IGF2]
  Vado Y et al. Novel Variant in PLAG1 in a Familial Case with Silver-Russell Syndrome Suspicion. Genes (Basel) 11:1461 (2020) PMID:33291420 [PLAG1]
  De Crescenzo A et al. A splicing mutation of the HMGA2 gene is associated with Silver-Russell syndrome phenotype. J Hum Genet 60:287-93 (2015) PMID:25809938 [HMGA2]
